Causal activity model. Organism: Saccharomyces cerevisiae S288C.

1. S-adenosyl-L-methionine binding, enabled by TYW1 [PMID 34184886]
   part of: wybutosine biosynthetic process [PMID 34184886]

Gene products: TYW1

Model: enabled by TYW1 Scer